Relations of Homo sapiens S-sulfanylglutathionate(1-) in HumanCyc, through Pathway Commons
Pathway Commons derived these pairs by rule from the database's reactions. Any PMIDs belong to those reactions, and may not test the pair.

S-sulfanylglutathionate(1-) is produced from glutathione disulfide(2-); polysulfur.
S-sulfanylglutathionate(1-) is used to produce acceptor; glutathione disulfide(2-); hydrogen sulfide; sulfite.
S-sulfanylglutathionate(1-) reacts with glutathionate(1-); hydrogen donor.